Glycine N-methyltransferase (gene GNMT, UniProt Q14749, HMDBP00403, locus 6p12)

Organism: Homo sapiens
EC: 2.1.1.20
Location: Cytoplasm
General function: Involved in folic acid binding
Specific function: Catalyzes the methylation of glycine by using S-adenosylmethionine (AdoMet) to form N-methylglycine (sarcosine) with the concomitant production of S-adenosylhomocysteine (AdoHcy). Possible crucial role in the regulation of tissue concentration of AdoMet and of metabolism of methionine.
Domains: Methyltransf_12 (PF08242)

Reactions
reaction R00367 (experimental data)

Associated metabolites
Glycine (PMID 17154529, 17158459, 16851960); Sarcosine; S-Adenosylmethionine; S-Adenosylhomocysteine; Folic acid; Citric acid (PMID 17139284, 17016423)

Pathways
3-Phosphoglycerate dehydrogenase deficiency (SMP00721); Dihydropyrimidine Dehydrogenase Deficiency (DHPD) (SMP00179); Dimethylglycine Dehydrogenase Deficiency (SMP00242); Dimethylglycine Dehydrogenase Deficiency (SMP00484); Glycine, serine and threonine metabolism (map00260); Glycine, serine and threonine metabolism (map00260); Hyperglycinemia, non-ketotic (SMP00485); Non Ketotic Hyperglycinemia (SMP00223); Sarcosine Oncometabolite Pathway (SMP02313); Sarcosinemia (SMP00244)

Gene Ontology
Biological process: protein homotetramerization; regulation of gluconeogenesis; cellular protein modification process; one-carbon metabolic process; S-adenosylhomocysteine metabolic process; glycogen metabolic process; S-adenosylmethionine metabolic process; methionine metabolic process
Cellular component: nucleus; cytoplasm; cytosol
Component: cell part; intracellular part; cytoplasm
Function: amino acid binding; carboxylic acid binding; transferase activity; catalytic activity; binding; transferase activity, transferring one-carbon groups; glycine n-methyltransferase activity; folic acid binding; n-methyltransferase activity; methyltransferase activity
Molecular function: glycine binding; glycine N-methyltransferase activity; folic acid binding
Process: metabolic process; cellular amino acid metabolic process; cellular amino acid and derivative metabolic process; sulfur amino acid metabolic process; methionine metabolic process; cellular metabolic process

References
PMID 14574404, PMID 15489334, PMID 9495250, PMID 10843803, PMID 8281755, PMID 15340920, PMID 17660255, PMID 11810299, PMID 14651980, PMID 14739680